MNXR101147: Lysophospholipase L1 (2-acylglycerophosphotidate, n-C18:1) (periplasm)

Reaction: (9Z)-octadecenoate + H(+) + sn-glycerol 3-phosphate = 1-(11E-octadecenoyl)-sn-glycero-3-phosphate + H2O
Mass and charge balanced.
Compounds:
- (9Z)-octadecenoate (MNXM1364393; chebi:30823), C18H33O2, charge -1, SMILES CCCCCCCC/C=C\CCCCCCCC(=O)[O-]
- H(+) (MNXM1; mnx:PROTON), H, charge 1, SMILES [H+]
- sn-glycerol 3-phosphate (MNXM66; chebi:57597), C3H7O6P, charge -2, SMILES O=P([O-])([O-])OC[C@H](O)CO
- 1-(11E-octadecenoyl)-sn-glycero-3-phosphate (MNXM732145; slm:000020617), C21H39O7P, charge -2, SMILES CCCCCC/C=C/CCCCCCCCCC(=O)OC[C@@H](O)COP(=O)([O-])[O-]
- H2O (WATER; mnx:WATER), H2O, charge 0, SMILES [H]O[H]

The same reaction in each source database:
- BiGG LPLIPAL1A181pp (Lysophospholipase L1 (2-acylglycerophosphotidate, n-C18:1) (periplasm)): Glycerol 3-phosphate + H+ + Octadecenoate (n-C18:1) = 1-octadec-11-enoyl-sn-glycerol 3-phosphate + H2O H2O
